MNXR205101: reaction in the MetaNetX namespace

Reaction: (13Z)-docosenoyl-CoA + sn-glycerol 3-phosphate = 1-Acylglycerol-3P-13-Docose + CoA
Mass and charge balanced.

The same reaction in each source database:
- VMH HMR_0515: Glycerol 3-phosphate + cis-13-docosenoyl-CoA => Coenzyme A + 1-Acylglycerol-3P-13-Docose
